EC 5.1.1.2: methionine racemase

Reaction catalysed:
- L-methionine = D-methionine
Class: Isomerases (EC 5.-.-.-) > Racemases and epimerases (EC 5.1.-.-) > Acting on amino acids and derivatives (EC 5.1.1.-)
Rhea reactions: L-methionine = D-methionine (RHEA:12492)
Cofactors recorded on its proteins: pyridoxal 5'-phosphate (2)

Swiss-Prot proteins (2 in 2 organisms):
- Thermococcus kodakarensis (strain ATCC BAA-918 / JCM 12380 / KOD1) (Pyrococcus kodakaraensis (strain KOD1)): TK1211 (Q5JGG6)
- Thermococcus litoralis (strain ATCC 51850 / DSM 5473 / JCM 8560 / NS-C): OCC_10945 (H3ZR39)
